A human signalling or metabolic network element (an asterisk marks a variant)

## Definition
UL38 -| (TSC1+TSC2)

## Steps
1) UL38 inhibits (TSC1+TSC2).

## Perturbants
- K22776 (UL38)  UL38; Cytomegalovirus apoptosis inhibitor UL38

## Genes
- TSC1; TSC complex subunit 1 (GeneID 7248)
- TSC2; TSC complex subunit 2 (GeneID 7249)

This network is HCMV UL38 to MTOR signaling pathway.
KEGG network element N00388, Homo sapiens
Type: Pathogen

## Network maps
- mTOR signaling (nt06522)
- Human cytomegalovirus (HCMV) (nt06167)

## Pathways
- Human cytomegalovirus infection (hsa05163)

## Diseases
- Cytomegalovirus infection (H00368)

## References
- Moorman NJ et al. Human cytomegalovirus protein UL38 inhibits host cell stress responses by antagonizing the tuberous sclerosis protein complex. Cell Host Microbe 3:253-62 (2008) doi:10.1016/j.chom.2008.03.002
- Shenk T and Alwine JC. Human Cytomegalovirus: Coordinating Cellular Stress, Signaling, and Metabolic Pathways. Annu Rev Virol 1:355-74 (2014) doi:10.1146/annurev-virology-031413-085425
- Roy S and Arav-Boger R. New cell-signaling pathways for controlling cytomegalovirus replication. Am J Transplant 14:1249-58 (2014) doi:10.1111/ajt.12725
